XMP biosynthesis via salvage pathway in Streptococcus pneumoniae (strain ATCC BAA-255 / R6)

Class: Purine metabolism

Sub-pathway: XMP from xanthine
Step 1 of 1: Xanthine phosphoribosyltransferase, gene xpt (spr1662), UniProt Q8DNL1, EC 2.4.2.22
  XMP + diphosphate = xanthine + 5-phospho-alpha-D-ribose 1-diphosphate [RHEA:10800]
  Location: Cytoplasm
  Function: Converts the preformed base xanthine, a product of nucleic acid breakdown, to xanthosine 5'-monophosphate (XMP), so it can be reused for RNA or DNA synthesis.
  Evidence for the pathway: by sequence model
